a cis,cis-delta9,21-C40:2-[acp] (cpd28438) in ModelSEED biochemistry

formula C54H100N3O9PR2S, charge 0; SMILES *[NH2+][C@@H](COP(=O)([O-])OCC(C)(C)[C@@H](O)C(=O)NCCC(=O)NCCSC(=O)CCCCCCC/C=C\CCCCCCCCCC/C=C\CCCCCCCCCCCCCCCCCC)C(*)=O

Synonyms: cis-cis-D9-21-C40-2-ACPs

MetaCyc cis-cis-D9-21-C40-2-ACPs

Formed in:
- NADH + H+ + a trans-delta2-cis,cis-9,21-C40:3-[acp] <=> NAD + a cis,cis-delta9,21-C40:2-[acp] (rxn26672, EC 1.3.1.10)
Consumed in:
- Malonyl-acyl-carrierprotein- + a cis,cis-delta9,21-C40:2-[acp] <=> CO2 + Holo-ACP-Synthases + a cis,cis-delta11,23-3-oxo-C42:2-[acp] (rxn26681, EC 2.3.1.179)
- Malonyl-acyl-carrierprotein- + a cis,cis-delta9,21-C40:2-[acp] <=> CO2 + ACP + a cis,cis-delta11,23-3-oxo-C42:2-[acp] (rxn42971)